Pathway: coenzyme A biosynthesis
Organism: Pectobacterium atrosepticum (strain SCRI 1043 / ATCC BAA-672) (Erwinia carotovora subsp. atroseptica)

Class: Cofactor biosynthesis

Sub-pathway: CoA from (R)-pantothenate
Step 1 of 5: Pantothenate kinase, gene coaA (ECA0215), UniProt Q6DAN8, EC 2.7.1.33
  (R)-pantothenate + ATP = (R)-4'-phosphopantothenate + ADP + H(+) [RHEA:16373]
  Location: Cytoplasm
  Evidence for the pathway: by sequence model
Step 4 of 5: Phosphopantetheine adenylyltransferase, gene coaD (ECA0150), UniProt Q6DAV2, EC 2.7.7.3
  (R)-4'-phosphopantetheine + ATP + H(+) = 3'-dephospho-CoA + diphosphate [RHEA:19801]
  Cofactors: Mg(2+)
  Location: Cytoplasm
  Evidence for the pathway: by sequence model
Step 5 of 5: Dephospho-CoA kinase, gene coaE (ECA3802), UniProt Q6D0J6, EC 2.7.1.24
  3'-dephospho-CoA + ATP = ADP + CoA + H(+) [RHEA:18245]
  Location: Cytoplasm
  Evidence for the pathway: by sequence model
